salvage pathways of purines and their nucleosides

Organism: Saccharomyces cerevisiae S288C
Source: YeastPathways SGD 22.5

Reactions in order:
1. guanine + 5-phospho-α-D-ribose 1-diphosphate => GMP + diphosphate (EC 2.4.2.8; GUANPRIBOSYLTRAN-RXN)
   enzyme: guanine phosphoribosyltransferase, encoded by HPT1 (YDR399W); cofactors: Mg2+; Km guanine 18 µM, 5-phospho-α-D-ribose 1-diphosphate 50 µM; evidence: experimental, PMID 371963, 6170313
   enzyme: xanthine phosphoribosyl transferase, encoded by XPT1 (YJR133W)
2. H+ + H2O + guanine => ammonium + xanthine (EC 3.5.4.3; GUANINE-DEAMINASE-RXN)
   enzyme: guanine deaminase, encoded by GUD1 (YDL238C); evidence: experimental, PMID 15565584
   enzyme: GUanine Deaminase, encoded by GUD1 (YDL238C)
3. xanthine + 5-phospho-α-D-ribose 1-diphosphate => XMP + diphosphate (EC 2.4.2.22; XANPRIBOSYLTRAN-RXN)
   enzyme: xanthine phosphoribosyl transferase, encoded by XPT1 (YJR133W)
4. 5-phospho-α-D-ribose 1-diphosphate + adenine => diphosphate + AMP (EC 2.4.2.7; ADENPRIBOSYLTRAN-RXN)
   enzyme: adenine phosphoribosyltransferase, encoded by APT2 (YDR441C)
   enzyme: adenine phosphoribosyltransferase, encoded by APT1 (YML022W); Km adenine 6 µM, 5-phospho-α-D-ribose 1-diphosphate 15 µM; evidence: experimental, PMID 9357956
5. adenosine + ATP => H+ + AMP + ADP (EC 2.7.1.20; ADENOSINE-KINASE-RXN)
   enzyme: adenosine kinase, encoded by ADO1 (YJR105W)
6. H+ + AMP + H2O => IMP + ammonium (EC 3.5.4.17, 3.5.4.6; AMP-DEAMINASE-RXN)
   enzyme: AMD1, encoded by AMD1 (YML035C)
   follows step 4
7. inosine + phosphate <=> α-D-ribose-1-phosphate + hypoxanthine (EC 2.4.2.1; INOPHOSPHOR-RXN)
   enzyme: inosine phosphorylase, encoded by PNP1 (YLR209C); Km inosine 166 µM; kcat inosine 38 /s; evidence: experimental, PMID 11466296
8. H+ + H2O + adenine => ammonium + hypoxanthine (EC 3.5.4.2; ADENINE-DEAMINASE-RXN)
   enzyme: adenine aminohydrolase, encoded by AAH1 (YNL141W); evidence: computational, PMID 15189570
9. 5-phospho-α-D-ribose 1-diphosphate + hypoxanthine => diphosphate + IMP (EC 2.4.2.8; HYPOXANPRIBOSYLTRAN-RXN)
   enzyme: xanthine phosphoribosyl transferase, encoded by XPT1 (YJR133W)
   enzyme: hypoxanthine phosphoribosyltransferase, encoded by HPT1 (YDR399W); cofactors: Mg2+; Km hypoxanthine 23 µM, 5-phospho-α-D-ribose 1-diphosphate 50 µM; evidence: experimental, PMID 371963, 6170313
   follows step 7

Genes (9): HPT1, XPT1, GUD1, APT2, APT1, ADO1, AMD1, PNP1, AAH1

Identifier: PWY3O-1
Pathway class: Nucleoside and Nucleotide Biosynthesis
Linked pathways: XMP -> de novo biosynthesis of purine nucleotides; IMP -> de novo biosynthesis of purine nucleotides
Evidence: experimental
References: PMID 17052198, 1577682, 11223943, 15565584, 9864350, 10217799, 22419079

Summary:
In yeast and most eukaryotes, purine nucleotides levels are maintained via a combination of de novo synthesis and salvage pathways. The salvage pathways utilize purine bases and nucleosides taken up from the environment or formed from metabolism to synthesize purine nucleoside monophosphates. Compared to the de novo pathway, where 5-phosphoribosyl-1-pyrophosphate (PRPP) is converted to the adenylic/guanylic nucleotide precursor inosine 5-monophosphate (IMP) over many ATP-consuming steps, the salvage pathways synthesize IMP, GMP, and AMP directly from PRPP and a purine base via the action of purine phosphoribosyltransferases. There are three main phosphoribosyltransferases involved in purine salvage in S. cerevisiae: i) Hpt1p, which produces GMP and IMP from guanine and hypoxanthine, respectively; ii) Apt1p, which synthesizes AMP from adenine; and iii) Xpt1p, which synthesizes XMP from xanthine. XMP can be further converted to GMP via the GMP synthase Gua1p. The salvage pathways represent the preferred route of synthesis when purines are abundant in the growth medium. In S. cerevisiae, most of the ADE genes responsible for de novo synthesis of IMP and AMP are repressed by extracellular adenine, whereas extracellular guanine strongly represses the IMD genes responsible for the rate-limiting step of GMP synthesis.

References: [PMID 17052198][PMID 9864350][PMID 10217799][PMID 22419079]
